pirimiphos methyl
Eisenia andrei, Comparative Toxicogenomics Database, MeSH C014153

Pirimiphos methyl results in decreased activity of protein:
- ACHE (PMID 23666323)

Pirimiphos methyl results in increased activity of protein:
- CAT (PMID 23666323)

Effects on cell and tissue processes:
- pirimiphos methyl results in increased glutathione transferase activity (PMID 23666323)
